ModelSEED model template for microbial. Each reaction is followed by the functional roles that bring it into a model.

H+ + Pretyrosine => H2O + CO2 + L-Phenylalanine (rxn00490; conditional)
  requires: Arogenate dehydratase (EC 4.2.1.91)
H2O + NAD + L-Phenylalanine <=> NADH + NH3 + H+ + Phenylpyruvate (rxn00487; conditional)
Pyruvate + L-Phenylalanine <=> L-Alanine + Phenylpyruvate (rxn00491; conditional)
  requires: phenylalanine(histidine) transaminase (EC 2.6.1.58)
2-Oxoglutarate + L-Phenylalanine <=> L-Glutamate + Phenylpyruvate (rxn00493; conditional)
  requires: Biosynthetic Aromatic amino acid aminotransferase alpha (EC 2.6.1.57) OR Aromatic amino acid aminotransferase gamma (EC 2.6.1.57) OR (Biosynthetic Aromatic amino acid aminotransferase beta (EC 2.6.1.57) AND Histidinol-phosphate aminotransferase (EC 2.6.1.9)) OR Periplasmic aromatic amino acid aminotransferase beta precursor (EC 2.6.1.57) OR Aromatic-amino-acid aminotransferase (EC 2.6.1.57) OR tyrosine transaminase (EC 2.6.1.5)
2-Oxoglutarate + Pretyrosine <=> L-Glutamate + Prephenate (rxn05036; conditional)
H+ + Prephenate => H2O + CO2 + Phenylpyruvate (rxn01000; conditional)
  requires: Prephenate dehydratase (EC 4.2.1.51) OR Cyclohexadienyl dehydratase (EC 4.2.1.51)(EC 4.2.1.91)
NAD + Pretyrosine => NADH + CO2 + L-Tyrosine (rxn00525; conditional)
  requires: Arogenate dehydrogenase (EC 1.3.1.43)
H2O + O2 + L-Tyrosine <=> NH3 + H2O2 + p-hydroxyphenylpyruvate (rxn00522; conditional)
2-Oxoglutarate + L-Tyrosine <=> L-Glutamate + p-hydroxyphenylpyruvate (rxn00527; conditional)
  requires: Aspartate aminotransferase (EC 2.6.1.1) OR Biosynthetic Aromatic amino acid aminotransferase alpha (EC 2.6.1.57) OR Aromatic amino acid aminotransferase gamma (EC 2.6.1.57) OR (Biosynthetic Aromatic amino acid aminotransferase beta (EC 2.6.1.57) AND Histidinol-phosphate aminotransferase (EC 2.6.1.9)) OR tyrosine transaminase (EC 2.6.1.5)
Pyruvate + L-Tyrosine <=> L-Alanine + p-hydroxyphenylpyruvate (rxn16114; conditional)
  requires: phenylalanine(histidine) transaminase (EC 2.6.1.58)
H2O + NAD + L-Tyrosine <=> NADH + NH3 + H+ + p-hydroxyphenylpyruvate (rxn16671; conditional)
NADP + Pretyrosine => NADPH + CO2 + L-Tyrosine (rxn00526; conditional)
  requires: Arogenate dehydrogenase (EC 1.3.1.43)
Oxaloacetate + Pretyrosine <=> L-Aspartate + Prephenate (rxn01270; conditional)
  requires: Biosynthetic Aromatic amino acid aminotransferase alpha (EC 2.6.1.57) OR Aromatic amino acid aminotransferase gamma (EC 2.6.1.57) OR Periplasmic aromatic amino acid aminotransferase beta precursor (EC 2.6.1.57) OR Biosynthetic Aromatic amino acid aminotransferase beta (EC 2.6.1.57)
NAD + Prephenate => NADH + CO2 + p-hydroxyphenylpyruvate (rxn01268; conditional)
  requires: Cyclohexadienyl dehydrogenase (EC 1.3.1.12)(EC 1.3.1.43) OR Prephenate and/or arogenate dehydrogenase (unknown specificity) (EC 1.3.1.12)(EC 1.3.1.43) OR Prephenate dehydrogenase (EC 1.3.1.12)
H2O + Phosphoenolpyruvate + D-Erythrose4-phosphate => Phosphate + DAHP (rxn01332; conditional)
  requires: 2-keto-3-deoxy-D-arabino-heptulosonate-7-phosphate synthase II (EC 2.5.1.54) AND 2-keto-3-deoxy-D-arabino-heptulosonate-7-phosphate synthase I alpha (EC 2.5.1.54) AND 2-keto-3-deoxy-D-arabino-heptulosonate-7-phosphate synthase I beta (EC 2.5.1.54)
DAHP => Phosphate + 5-Dehydroquinate (rxn02212; conditional)
  requires: 3-dehydroquinate synthase (EC 4.2.3.4) OR 3,7-dideoxy-D-threo-hepto-2, 6-diulosonate synthase (EC 4.2.3.-)
5-Dehydroquinate => H2O + 3-Dehydroshikimate (rxn02213; conditional)
  requires: 3-dehydroquinate dehydratase I (EC 4.2.1.10) OR 3-dehydroquinate dehydratase II (EC 4.2.1.10) OR 3-dehydroquinate dehydratase (EC 4.2.1.10)
3-Dehydroshikimate => H2O + Protocatechuate (rxn01188; conditional)
  requires: 3-dehydroshikimate dehydratase
NAD + Quinate <=> NADH + H+ + 5-Dehydroquinate (rxn01363; conditional)
  requires: quinate dehydrogenase (EC 1.1.1.24) OR quinate/shikimate dehydrogenase (EC 1.1.1.282)
NADP + Quinate <=> NADPH + H+ + 5-Dehydroquinate (rxn04661; conditional)
  requires: quinate/shikimate dehydrogenase (EC 1.1.1.282)
Pyrroloquinoline-quinone + Quinate => 5-Dehydroquinate + PQQH2 (rxn01364; conditional)
  requires: Quinate/shikimate dehydrogenase [Pyrroloquinoline-quinone] (EC 1.1.99.25) OR quinate dehydrogenase (quinone) (EC 1.1.5.8)
ATP + Shikimate <=> ADP + H+ + 3-phosphoshikimate (rxn01739; conditional)
  requires: Shikimate kinase I (EC 2.7.1.71) OR Shikimate kinase II (EC 2.7.1.71) OR Shikimate kinase III (EC 2.7.1.71) OR shikimate kinase (EC 2.7.1.71)
Phosphoenolpyruvate + 3-phosphoshikimate <=> Phosphate + 5-O--1-Carboxyvinyl-3-phosphoshikimate (rxn02476; conditional)
  requires: 5-Enolpyruvylshikimate-3-phosphate synthase (EC 2.5.1.19)
5-O--1-Carboxyvinyl-3-phosphoshikimate => Phosphate + Chorismate (rxn01255; conditional)
  requires: Chorismate synthase (EC 4.2.3.5)
NH3 + Chorismate => H2O + Pyruvate + H+ + Anthranilate (rxn00726; conditional)
  requires: Anthranilate synthase, aminase component (EC 4.1.3.27) AND Anthranilate synthase, amidotransferase component (EC 4.1.3.27)
Anthranilate + PRPP => PPi + N-5-phosphoribosyl-anthranilate (rxn00791; conditional)
  requires: Anthranilate phosphoribosyltransferase (EC 2.4.2.18)
N-5-phosphoribosyl-anthranilate <=> 1-(2-carboxyphenylamino)-1-deoxyribulose 5-phosphate (rxn02508; conditional)
  requires: Phosphoribosylanthranilate isomerase (EC 5.3.1.24)
H+ + 1-(2-carboxyphenylamino)-1-deoxyribulose 5-phosphate => H2O + CO2 + Indoleglycerol phosphate (rxn02507; conditional)
  requires: Indole-3-glycerol phosphate synthase (EC 4.1.1.48)
Indoleglycerol phosphate <=> Glyceraldehyde3-phosphate + indol (rxn01682; conditional)
  requires: (Tryptophan synthase beta chain (EC 4.2.1.20) AND Tryptophan synthase alpha chain (EC 4.2.1.20)) OR indole-3-glycerol-phosphate lyase (EC 4.1.2.8)
L-Serine + indol => H2O + L-Tryptophan (rxn00474; conditional)
  requires: Tryptophan synthase beta chain (EC 4.2.1.20) AND Tryptophan synthase alpha chain (EC 4.2.1.20)
L-Serine + Indoleglycerol phosphate => H2O + L-Tryptophan + Glyceraldehyde3-phosphate (rxn01964; conditional)
  requires: Tryptophan synthase beta chain (EC 4.2.1.20) AND Tryptophan synthase alpha chain (EC 4.2.1.20)
NADP + Shikimate <=> NADPH + H+ + 3-Dehydroshikimate (rxn01740; conditional)
  requires: Shikimate 5-dehydrogenase I alpha (EC 1.1.1.25) OR Quinate/shikimate 5-dehydrogenase I delta (EC 1.1.1.25) OR Shikimate/quinate 5-dehydrogenase I beta (EC 1.1.1.282) OR Shikimate 5-dehydrogenase (EC 1.1.1.25) OR Shikimate 5-dehydrogenase I gamma (EC 1.1.1.25) OR shikimate dehydrogenase (EC 1.1.1.25) OR quinate/shikimate dehydrogenase (EC 1.1.1.282)
NAD + Shikimate <=> NADH + H+ + 3-Dehydroshikimate (rxn04662; conditional)
  requires: quinate/shikimate dehydrogenase (EC 1.1.1.282)
Pyrroloquinoline-quinone + Shikimate <=> PQQH2 + 3-Dehydroshikimate (rxn01742; conditional)
  requires: quinate dehydrogenase (quinone) (EC 1.1.5.8)
2-Oxopropanal + D-fructose-1-phosphate <=> D-Glyceraldehyde + 6-deoxy-5-ketofructose 1-phosphate (rxn23417; gapfilling)
L-Aspartate4-semialdehyde + 6-deoxy-5-ketofructose 1-phosphate <=> Hydroxypyruvaldehyde phosphate + 2-Amino-3,7-dideoxy-D-threo-hept-6-ulosonic acid (rxn15748; conditional)
H2O + NAD + 2-Amino-3,7-dideoxy-D-threo-hept-6-ulosonic acid <=> NADH + NH3 + H+ + 5-Dehydroquinate (rxn15749; conditional)
H2O + O2 + L-Phenylalanine <=> NH3 + H2O2 + Phenylpyruvate (rxn00488; conditional)
L-Glutamine + Chorismate => Pyruvate + L-Glutamate + H+ + Anthranilate (rxn00727; conditional)
  requires: Anthranilate synthase, aminase component (EC 4.1.3.27) AND Anthranilate synthase, amidotransferase component (EC 4.1.3.27)
Chorismate => Prephenate (rxn01256; conditional)
  requires: Chorismate mutase III (EC 5.4.99.5) OR Chorismate mutase II (EC 5.4.99.5) OR Chorismate mutase (EC 5.4.99.5) OR Periplasmic chorismate mutase I precursor (EC 5.4.99.5)
NADP + Prephenate => NADPH + CO2 + p-hydroxyphenylpyruvate (rxn01269; conditional)
  requires: Cyclohexadienyl dehydrogenase (EC 1.3.1.12)(EC 1.3.1.43) OR Prephenate and/or arogenate dehydrogenase (unknown specificity) (EC 1.3.1.12)(EC 1.3.1.43) OR Prephenate dehydrogenase (EC 1.3.1.12)
O2 + L-Phenylalanine + Tetrahydrobiopterin => H2O + L-Tyrosine + Dihydrobiopterin (rxn01315; conditional)
  requires: Phenylalanine-4-hydroxylase (EC 1.14.16.1)

Name of this pathway: Phenylalanine, tyrosine and tryptophan biosynthesis